Curated chemical-gene interactions, Comparative Toxicogenomics Database
Organism: Homo sapiens

The compound analog results in decreased activity of protein:
- STS (PMID 11600235)

Compound: Estranes (MeSH D004962)
